Organism: Yersinia pestis bv. Antiqua (strain Antiqua)

Member: Phosphate acyltransferase, gene plsX (YPA_1929), UniProt Q1C6M7, EC 2.3.1.274
  a fatty acyl-[ACP] + phosphate = an acyl phosphate + holo-[ACP] [RHEA:42292]
  Location: Cytoplasm
  Function: Catalyzes the reversible formation of acyl-phosphate (acyl-PO(4)) from acyl-[acyl-carrier-protein] (acyl-ACP). This enzyme utilizes acyl-ACP as fatty acyl donor, but not acyl-CoA.
  Evidence for the pathway: by sequence model
Member: Glycerol-3-phosphate acyltransferase, gene plsY (YPA_3143), UniProt Q1C367, EC 2.3.1.275
  an acyl phosphate + sn-glycerol 3-phosphate = a 1-acyl-sn-glycero-3-phosphate + phosphate [RHEA:34075]
  Location: Cell inner membrane; Multi-pass membrane protein
  Evidence for the pathway: by sequence model

Pathway: phospholipid metabolism (lipid metabolism) in Yersinia pestis bv. Antiqua (strain Antiqua).
